Ozone (part 18 of 46)
Homo sapiens, Comparative Toxicogenomics Database, MeSH D010126

- [Volatile Organic Compounds co-treated with Ozone] results in increased oxidation of IER2 mRNA (PMID 32699268)
- [Acrolein co-treated with methacrylaldehyde co-treated with alpha-pinene co-treated with Ozone] results in decreased expression of IER3 mRNA (PMID 32699268)
- [Air Pollutants results in increased abundance of [Acrolein co-treated with methacrylaldehyde co-treated with alpha-pinene co-treated with Ozone]] which results in decreased expression of IER3 mRNA (PMID 32699268)
- [Volatile Organic Compounds co-treated with Ozone] results in decreased expression of IER3 mRNA (PMID 32699268)
- [Acrolein co-treated with methacrylaldehyde co-treated with alpha-pinene co-treated with Ozone] results in decreased expression of IFIH1 mRNA (PMID 32699268)
- [Air Pollutants results in increased abundance of [Acrolein co-treated with methacrylaldehyde co-treated with alpha-pinene co-treated with Ozone]] which results in decreased expression of IFIH1 mRNA (PMID 32699268)
- [Volatile Organic Compounds co-treated with Ozone] results in decreased expression of IFIH1 mRNA (PMID 32699268)
- [Acrolein co-treated with methacrylaldehyde co-treated with alpha-pinene co-treated with Ozone] results in increased oxidation of IFITM2 mRNA (PMID 32699268)
- [Air Pollutants results in increased abundance of [Acrolein co-treated with methacrylaldehyde co-treated with alpha-pinene co-treated with Ozone]] which results in increased oxidation of IFITM2 mRNA (PMID 32699268)
- [Volatile Organic Compounds co-treated with Ozone] results in increased oxidation of IFITM2 mRNA (PMID 32699268)
- Aripiprazole promotes the reaction [Ozone results in increased expression of IFNB1 mRNA] (PMID 31476115)
- [Air Pollutants results in increased abundance of Ozone] which affects the methylation of IFNG gene (PMID 33603036)
- [Air Pollutants results in increased abundance of Ozone] which results in increased expression of IFNG mRNA (PMID 28046113)
- [Air Pollutants results in increased abundance of Ozone] which results in increased methylation of IFNG promoter (PMID 24385016)
- [Aripiprazole co-treated with Ozone] results in decreased expression of IFNG mRNA (PMID 31476115)
- [Vehicle Emissions co-treated with Ozone] results in decreased expression of IFNG protein (PMID 27058360)
- [Acrolein co-treated with methacrylaldehyde co-treated with alpha-pinene co-treated with Ozone] results in increased oxidation of IFNGR1 mRNA (PMID 32699268)
- [Air Pollutants results in increased abundance of [Acrolein co-treated with methacrylaldehyde co-treated with alpha-pinene co-treated with Ozone]] which results in increased oxidation of IFNGR1 mRNA (PMID 32699268)
- [Aripiprazole co-treated with Ozone] results in increased expression of IFNGR1 mRNA (PMID 31476115)
- [Volatile Organic Compounds co-treated with Ozone] results in increased oxidation of IFNGR1 mRNA (PMID 32699268)
- [Acrolein co-treated with methacrylaldehyde co-treated with alpha-pinene co-treated with Ozone] results in increased oxidation of IFNGR2 mRNA (PMID 32699268)
- [Air Pollutants results in increased abundance of [Acrolein co-treated with methacrylaldehyde co-treated with alpha-pinene co-treated with Ozone]] which results in increased oxidation of IFNGR2 mRNA (PMID 32699268)
- [Air Pollutants results in increased abundance of Ozone] which affects the expression of IFNGR2 mRNA (PMID 35430440)
- [Volatile Organic Compounds co-treated with Ozone] results in increased oxidation of IFNGR2 mRNA (PMID 32699268)
- [Aripiprazole co-treated with Ozone] results in increased expression of IFNL2 mRNA (PMID 31476115)
- [Acrolein co-treated with methacrylaldehyde co-treated with alpha-pinene co-treated with Ozone] results in decreased expression of IFRD1 mRNA (PMID 32699268)
- [Air Pollutants results in increased abundance of [Acrolein co-treated with methacrylaldehyde co-treated with alpha-pinene co-treated with Ozone]] which results in decreased expression of IFRD1 mRNA (PMID 32699268)
- [Air Pollutants results in increased abundance of Ozone] which affects the expression of IFRD1 mRNA (PMID 35430440)
- [Volatile Organic Compounds co-treated with Ozone] results in decreased expression of IFRD1 mRNA (PMID 32699268)
- [Acrolein co-treated with methacrylaldehyde co-treated with alpha-pinene co-treated with Ozone] results in increased oxidation of IFRD2 mRNA (PMID 32699268)
- [Acrolein co-treated with methacrylaldehyde co-treated with Ozone] results in increased oxidation of IFRD2 mRNA (PMID 32845096)
- [Air Pollutants results in increased abundance of [Acrolein co-treated with methacrylaldehyde co-treated with alpha-pinene co-treated with Ozone]] which results in increased oxidation of IFRD2 mRNA (PMID 32699268)
- [Volatile Organic Compounds co-treated with Ozone] results in increased oxidation of IFRD2 mRNA (PMID 32699268)
- [Acrolein co-treated with methacrylaldehyde co-treated with alpha-pinene co-treated with Ozone] results in increased oxidation of IFT122 mRNA (PMID 32699268)
- [Air Pollutants results in increased abundance of [Acrolein co-treated with methacrylaldehyde co-treated with alpha-pinene co-treated with Ozone]] which results in increased oxidation of IFT122 mRNA (PMID 32699268)
- [Volatile Organic Compounds co-treated with Ozone] results in increased oxidation of IFT122 mRNA (PMID 32699268)
- [Air Pollutants results in increased abundance of Ozone] which affects the expression of IFT46 mRNA (PMID 35430440)
- [Acrolein co-treated with methacrylaldehyde co-treated with alpha-pinene co-treated with Ozone] results in increased expression of IFT80 mRNA (PMID 32699268)
- [Air Pollutants results in increased abundance of [Acrolein co-treated with methacrylaldehyde co-treated with alpha-pinene co-treated with Ozone]] which results in increased expression of IFT80 mRNA (PMID 32699268)
- [Volatile Organic Compounds co-treated with Ozone] results in increased expression of IFT80 mRNA (PMID 32699268)
- [Acrolein co-treated with methacrylaldehyde co-treated with Ozone] results in increased oxidation of IGF2R mRNA (PMID 32845096)
- [Air Pollutants results in increased abundance of Ozone] which affects the expression of IGSF6 mRNA (PMID 35430440)
- [Acrolein co-treated with methacrylaldehyde co-treated with alpha-pinene co-treated with Ozone] results in decreased expression of IGSF9 mRNA (PMID 32699268)
- [Acrolein co-treated with methacrylaldehyde co-treated with Ozone] results in decreased expression of IGSF9 mRNA (PMID 32845096)
- [Air Pollutants results in increased abundance of [Acrolein co-treated with methacrylaldehyde co-treated with alpha-pinene co-treated with Ozone]] which results in decreased expression of IGSF9 mRNA (PMID 32699268)
- [Volatile Organic Compounds co-treated with Ozone] results in decreased expression of IGSF9 mRNA (PMID 32699268)
- [Acrolein co-treated with methacrylaldehyde co-treated with alpha-pinene co-treated with Ozone] results in decreased expression of and results in increased oxidation of IKBKB mRNA (PMID 32699268)
- [Air Pollutants results in increased abundance of [Acrolein co-treated with methacrylaldehyde co-treated with alpha-pinene co-treated with Ozone]] which results in decreased expression of and results in increased oxidation of IKBKB mRNA (PMID 32699268)
- [Air Pollutants results in increased abundance of Ozone] which results in increased degradation of and results in decreased expression of IKBKB protein (PMID 21621609)
- [Volatile Organic Compounds co-treated with Ozone] results in decreased expression of and results in increased oxidation of IKBKB mRNA (PMID 32699268)
- [Aripiprazole co-treated with Ozone] results in increased expression of IKBKE mRNA (PMID 31476115)
- [Acrolein co-treated with methacrylaldehyde co-treated with alpha-pinene co-treated with Ozone] results in increased oxidation of IKBKG mRNA (PMID 32699268)
- [Air Pollutants results in increased abundance of [Acrolein co-treated with methacrylaldehyde co-treated with alpha-pinene co-treated with Ozone]] which results in increased oxidation of IKBKG mRNA (PMID 32699268)
- [Air Pollutants results in increased abundance of Ozone] which affects the expression of IKBKG mRNA (PMID 35430440)
- [Volatile Organic Compounds co-treated with Ozone] results in increased oxidation of IKBKG mRNA (PMID 32699268)
- [Air Pollutants results in increased abundance of Ozone] which affects the expression of IKZF5 mRNA (PMID 35430440)
- [Vehicle Emissions results in increased abundance of Ozone] which results in increased secretion of IL1 protein (PMID 21043989)
- [Air Pollutants results in increased abundance of Ozone] which affects the methylation of IL10 gene (PMID 33603036)
- [Aripiprazole co-treated with Ozone] results in increased expression of IL11 mRNA (PMID 31476115)
- [Vehicle Emissions co-treated with Ozone] results in decreased expression of [IL12A protein binds to IL12B protein] (PMID 27058360)
- [Air Pollutants results in increased abundance of Ozone] which affects the expression of IL13RA1 mRNA (PMID 35430440)
- [Air Pollutants results in increased abundance of Ozone] which results in increased expression of IL17A mRNA (PMID 28046113)
- [Air Pollutants results in increased abundance of Ozone] which affects the expression of IL17RA mRNA (PMID 35430440)
- [Acrolein co-treated with methacrylaldehyde co-treated with alpha-pinene co-treated with Ozone] results in decreased expression of IL17RC mRNA (PMID 32699268)
- [Air Pollutants results in increased abundance of [Acrolein co-treated with methacrylaldehyde co-treated with alpha-pinene co-treated with Ozone]] which results in decreased expression of IL17RC mRNA (PMID 32699268)
- [Volatile Organic Compounds co-treated with Ozone] results in decreased expression of IL17RC mRNA (PMID 32699268)
- [Air Pollutants results in increased abundance of Ozone] which results in increased expression of IL18 mRNA (PMID 22196529)
- [Air Pollutants results in increased abundance of Ozone] inhibits the reaction [IL1A protein results in increased expression of IL6 mRNA] (PMID 28046113)
- [Air Pollutants results in increased abundance of Ozone] promotes the reaction [IL1A protein results in increased expression of IL6 mRNA] (PMID 28046113)
- [Air Pollutants results in increased abundance of Ozone] promotes the reaction [IL1A protein results in increased expression of SOD2 protein] (PMID 28046113)
- [Air Pollutants results in increased abundance of Ozone] promotes the reaction [IL1A protein results in increased expression of TNF mRNA] (PMID 28046113)
- [[Air Pollutants results in increased abundance of Ozone] which co-treated with IL1A protein] results in decreased phosphorylation of MTOR mRNA (PMID 28046113)
- [Aripiprazole co-treated with Ozone] results in increased expression of IL1A mRNA (PMID 31476115)
- [Air Pollutants results in increased abundance of Ozone] which results in increased expression of IL1B protein (PMID 22196529, 24641287)
- [Aripiprazole co-treated with Ozone] results in increased expression of IL1B mRNA (PMID 31476115)
- [Air Pollutants results in increased abundance of Ozone] which affects the expression of IL1R1 mRNA (PMID 35430440)
- [Ozone results in increased abundance of Soot metabolite] which results in increased expression of IL1R1 mRNA (PMID 28410501)
- [Air Pollutants results in increased abundance of Ozone] which affects the expression of IL1R2 mRNA (PMID 35430440)
- [Air Pollutants results in increased abundance of Ozone] which results in increased expression of IL1R2 mRNA (PMID 26035830)
- [Aripiprazole co-treated with Ozone] results in increased expression of IL1R2 mRNA (PMID 31476115)
- [Aripiprazole co-treated with Ozone] results in increased expression of IL1RAP mRNA (PMID 31476115)
- [Aripiprazole co-treated with Ozone] results in increased expression of IL1RAPL2 mRNA (PMID 31476115)
- [Air Pollutants results in increased abundance of Ozone] which affects the expression of IL1RL1 mRNA (PMID 35430440)
- [Aripiprazole co-treated with Ozone] results in increased expression of IL1RL1 mRNA (PMID 31476115)
- [Ozone results in increased abundance of Soot metabolite] which results in increased expression of IL1RN mRNA (PMID 28410501)
- [Acrolein co-treated with methacrylaldehyde co-treated with alpha-pinene co-treated with Ozone] results in increased oxidation of IL20RB mRNA (PMID 32699268)
- [Air Pollutants results in increased abundance of [Acrolein co-treated with methacrylaldehyde co-treated with alpha-pinene co-treated with Ozone]] which results in increased oxidation of IL20RB mRNA (PMID 32699268)
- [Volatile Organic Compounds co-treated with Ozone] results in increased oxidation of IL20RB mRNA (PMID 32699268)
- [Aripiprazole co-treated with Ozone] results in increased expression of IL23A mRNA (PMID 31476115)
- [Aripiprazole co-treated with Ozone] results in increased expression of IL24 mRNA (PMID 31476115)
- [Aripiprazole co-treated with Ozone] results in decreased expression of IL2RG mRNA (PMID 31476115)
- Aripiprazole inhibits the reaction [Ozone results in increased expression of IL32 mRNA] (PMID 31476115)
- [Ozone results in increased abundance of Soot metabolite] which results in decreased expression of IL33 mRNA (PMID 28410501)
- [Air Pollutants results in increased abundance of Ozone] which affects the methylation of IL4 gene (PMID 33603036)
- [Air Pollutants results in increased abundance of Ozone] which affects the expression of IL4I1 mRNA (PMID 35430440)
- [Aripiprazole co-treated with Ozone] results in increased expression of IL4R mRNA (PMID 31476115)
- [Aripiprazole co-treated with Ozone] results in increased expression of IL5 mRNA (PMID 31476115)
- [Vehicle Emissions co-treated with Ozone] results in decreased expression of IL5 protein (PMID 27058360)
- [Air Pollutants results in increased abundance of Ozone] which affects the expression of IL5RA mRNA (PMID 35430440)
- [Acrolein co-treated with Formaldehyde co-treated with Ozone] results in increased expression of IL6 protein (PMID 16860297)
- [Air Pollutants results in increased abundance of Ozone] which results in increased expression of IL6 mRNA (PMID 22196529, 28046113)
- [Air Pollutants results in increased abundance of Ozone] which results in increased expression of IL6 protein (PMID 22196529, 24641287)
- [Aripiprazole co-treated with Ozone] results in increased expression of IL6 mRNA (PMID 31476115)
- Aripiprazole promotes the reaction [Ozone results in increased expression of IL6 mRNA] (PMID 31476115)
- ferric ammonium citrate inhibits the reaction [Ozone results in increased expression of IL6 mRNA] (PMID 24862973)
- ferric ammonium citrate inhibits the reaction [Ozone results in increased secretion of IL6 protein] (PMID 24862973)
- Glutathione analog promotes the reaction [Ozone results in increased expression of IL6 protein] (PMID 15379216)
- pyrrolidine dithiocarbamic acid inhibits the reaction [Ozone results in increased expression of IL6 mRNA] (PMID 23665308)
- trans-1,4-Bis(2-chlorobenzaminomethyl)cyclohexane Dihydrochloride promotes the reaction [Ozone results in increased expression of IL6 mRNA] (PMID 31476115)
- [Vehicle Emissions results in increased abundance of Ozone] which results in increased secretion of IL6 protein (PMID 21043989)
- [Aripiprazole co-treated with Ozone] results in increased expression of IL7R mRNA (PMID 31476115)
- [Acrolein co-treated with methacrylaldehyde co-treated with Ozone] results in increased oxidation of ILF3 mRNA (PMID 32845096)
- [Air Pollutants results in increased abundance of Ozone] which affects the expression of ILF3 mRNA (PMID 35430440)
- [Air Pollutants results in increased abundance of Ozone] which affects the expression of IMMP2L mRNA (PMID 35430440)
- [Air Pollutants results in increased abundance of Ozone] which affects the expression of IMMT mRNA (PMID 35430440)
- [Air Pollutants results in increased abundance of Ozone] which affects the expression of IMPDH1 mRNA (PMID 35430440)
- [Air Pollutants results in increased abundance of Ozone] which affects the expression of INAFM1 mRNA (PMID 35430440)
- [Acrolein co-treated with methacrylaldehyde co-treated with alpha-pinene co-treated with Ozone] results in increased oxidation of ING5 mRNA (PMID 32699268)
- [Air Pollutants results in increased abundance of [Acrolein co-treated with methacrylaldehyde co-treated with alpha-pinene co-treated with Ozone]] which results in increased oxidation of ING5 mRNA (PMID 32699268)
- [Volatile Organic Compounds co-treated with Ozone] results in increased oxidation of ING5 mRNA (PMID 32699268)
- [Acrolein co-treated with methacrylaldehyde co-treated with alpha-pinene co-treated with Ozone] results in decreased expression of INHBA mRNA (PMID 32699268)
- [Air Pollutants results in increased abundance of [Acrolein co-treated with methacrylaldehyde co-treated with alpha-pinene co-treated with Ozone]] which results in decreased expression of INHBA mRNA (PMID 32699268)
- [Volatile Organic Compounds co-treated with Ozone] results in decreased expression of INHBA mRNA (PMID 32699268)
- [Acrolein co-treated with methacrylaldehyde co-treated with Ozone] results in decreased expression of INO80 mRNA (PMID 32845096)
- Ozone inhibits the reaction [Hydrogen Peroxide results in increased expression of INOS mRNA] (PMID 27842206)
- [Acrolein co-treated with methacrylaldehyde co-treated with alpha-pinene co-treated with Ozone] results in increased expression of INPP1 mRNA (PMID 32699268)
- [Air Pollutants results in increased abundance of [Acrolein co-treated with methacrylaldehyde co-treated with alpha-pinene co-treated with Ozone]] which results in increased expression of INPP1 mRNA (PMID 32699268)
- [Volatile Organic Compounds co-treated with Ozone] results in increased expression of INPP1 mRNA (PMID 32699268)
- [Air Pollutants results in increased abundance of Ozone] which affects the expression of INPP5A mRNA (PMID 35430440)
- [Acrolein co-treated with methacrylaldehyde co-treated with alpha-pinene co-treated with Ozone] results in increased oxidation of INPP5B mRNA (PMID 32699268)
- [Air Pollutants results in increased abundance of [Acrolein co-treated with methacrylaldehyde co-treated with alpha-pinene co-treated with Ozone]] which results in increased oxidation of INPP5B mRNA (PMID 32699268)
- [Volatile Organic Compounds co-treated with Ozone] results in increased oxidation of INPP5B mRNA (PMID 32699268)
- [Air Pollutants results in increased abundance of Ozone] which affects the expression of INPP5D mRNA (PMID 35430440)
- [Aripiprazole co-treated with Ozone] results in increased expression of INPP5D mRNA (PMID 31476115)
- [Air Pollutants results in increased abundance of Ozone] which affects the expression of INPP5K mRNA (PMID 35430440)
- [Air Pollutants results in increased abundance of Ozone] which affects the expression of INPPL1 mRNA (PMID 35430440)
- [Air Pollutants results in increased abundance of Ozone] which affects the expression of INSL3 mRNA (PMID 35430440)
- [Air Pollutants results in increased abundance of Ozone] which affects the expression of INTS1 mRNA (PMID 35430440)
- [Acrolein co-treated with methacrylaldehyde co-treated with alpha-pinene co-treated with Ozone] results in increased oxidation of INTS10 mRNA (PMID 32699268)
- [Air Pollutants results in increased abundance of [Acrolein co-treated with methacrylaldehyde co-treated with alpha-pinene co-treated with Ozone]] which results in increased oxidation of INTS10 mRNA (PMID 32699268)
- [Volatile Organic Compounds co-treated with Ozone] results in increased oxidation of INTS10 mRNA (PMID 32699268)
- [Acrolein co-treated with methacrylaldehyde co-treated with alpha-pinene co-treated with Ozone] results in increased oxidation of INTS11 mRNA (PMID 32699268)
- [Acrolein co-treated with methacrylaldehyde co-treated with Ozone] results in increased oxidation of INTS11 mRNA (PMID 32845096)
- [Air Pollutants results in increased abundance of [Acrolein co-treated with methacrylaldehyde co-treated with alpha-pinene co-treated with Ozone]] which results in increased oxidation of INTS11 mRNA (PMID 32699268)
- [Volatile Organic Compounds co-treated with Ozone] results in increased oxidation of INTS11 mRNA (PMID 32699268)
- [Acrolein co-treated with methacrylaldehyde co-treated with alpha-pinene co-treated with Ozone] results in increased oxidation of INTS13 mRNA (PMID 32699268)
- [Air Pollutants results in increased abundance of [Acrolein co-treated with methacrylaldehyde co-treated with alpha-pinene co-treated with Ozone]] which results in increased oxidation of INTS13 mRNA (PMID 32699268)
- [Volatile Organic Compounds co-treated with Ozone] results in increased oxidation of INTS13 mRNA (PMID 32699268)
- [Acrolein co-treated with methacrylaldehyde co-treated with alpha-pinene co-treated with Ozone] results in increased expression of and results in increased oxidation of INTS14 mRNA (PMID 32699268)
- [Air Pollutants results in increased abundance of [Acrolein co-treated with methacrylaldehyde co-treated with alpha-pinene co-treated with Ozone]] which results in increased expression of and results in increased oxidation of INTS14 mRNA (PMID 32699268)
- [Volatile Organic Compounds co-treated with Ozone] results in increased expression of and results in increased oxidation of INTS14 mRNA (PMID 32699268)
- [Air Pollutants results in increased abundance of Ozone] which affects the expression of INTS3 mRNA (PMID 35430440)
- [Acrolein co-treated with methacrylaldehyde co-treated with alpha-pinene co-treated with Ozone] results in increased oxidation of INTS4 mRNA (PMID 32699268)
- [Air Pollutants results in increased abundance of [Acrolein co-treated with methacrylaldehyde co-treated with alpha-pinene co-treated with Ozone]] which results in increased oxidation of INTS4 mRNA (PMID 32699268)
- [Volatile Organic Compounds co-treated with Ozone] results in increased oxidation of INTS4 mRNA (PMID 32699268)
- [Acrolein co-treated with methacrylaldehyde co-treated with alpha-pinene co-treated with Ozone] results in decreased expression of INTS6 mRNA (PMID 32699268)
- [Air Pollutants results in increased abundance of [Acrolein co-treated with methacrylaldehyde co-treated with alpha-pinene co-treated with Ozone]] which results in decreased expression of INTS6 mRNA (PMID 32699268)
- [Volatile Organic Compounds co-treated with Ozone] results in decreased expression of INTS6 mRNA (PMID 32699268)
- [Acrolein co-treated with methacrylaldehyde co-treated with alpha-pinene co-treated with Ozone] affects the expression of INTS8 mRNA (PMID 32699268)
- [Air Pollutants results in increased abundance of [Acrolein co-treated with methacrylaldehyde co-treated with alpha-pinene co-treated with Ozone]] which affects the expression of INTS8 mRNA (PMID 32699268)
- [Volatile Organic Compounds co-treated with Ozone] affects the expression of INTS8 mRNA (PMID 32699268)
- [Acrolein co-treated with methacrylaldehyde co-treated with alpha-pinene co-treated with Ozone] results in increased expression of IP6K1 mRNA (PMID 32699268)
- [Air Pollutants results in increased abundance of [Acrolein co-treated with methacrylaldehyde co-treated with alpha-pinene co-treated with Ozone]] which results in increased expression of IP6K1 mRNA (PMID 32699268)
- [Volatile Organic Compounds co-treated with Ozone] results in increased expression of IP6K1 mRNA (PMID 32699268)
- [Ozone results in increased abundance of Soot metabolite] which results in increased expression of IPCEF1 mRNA (PMID 28410501)
- [Air Pollutants results in increased abundance of Ozone] which affects the expression of IPO4 mRNA (PMID 35430440)
- [Acrolein co-treated with methacrylaldehyde co-treated with alpha-pinene co-treated with Ozone] results in decreased expression of and results in increased oxidation of IPO5 mRNA (PMID 32699268)
- [Air Pollutants results in increased abundance of [Acrolein co-treated with methacrylaldehyde co-treated with alpha-pinene co-treated with Ozone]] which results in decreased expression of and results in increased oxidation of IPO5 mRNA (PMID 32699268)
- [Volatile Organic Compounds co-treated with Ozone] results in decreased expression of and results in increased oxidation of IPO5 mRNA (PMID 32699268)
- [Acrolein co-treated with methacrylaldehyde co-treated with alpha-pinene co-treated with Ozone] results in increased oxidation of IPO8 mRNA (PMID 32699268)
- [Acrolein co-treated with methacrylaldehyde co-treated with Ozone] results in increased oxidation of IPO8 mRNA (PMID 32845096)
- [Air Pollutants results in increased abundance of [Acrolein co-treated with methacrylaldehyde co-treated with alpha-pinene co-treated with Ozone]] which results in increased oxidation of IPO8 mRNA (PMID 32699268)
- [Volatile Organic Compounds co-treated with Ozone] results in increased oxidation of IPO8 mRNA (PMID 32699268)
- [Air Pollutants results in increased abundance of Ozone] which affects the expression of IPO9 mRNA (PMID 35430440)
- [Air Pollutants results in increased abundance of Ozone] which affects the expression of IQCE mRNA (PMID 35430440)
- [Acrolein co-treated with methacrylaldehyde co-treated with alpha-pinene co-treated with Ozone] results in increased expression of IQSEC1 mRNA (PMID 32699268)
- [Air Pollutants results in increased abundance of [Acrolein co-treated with methacrylaldehyde co-treated with alpha-pinene co-treated with Ozone]] which results in increased expression of IQSEC1 mRNA (PMID 32699268)
- [Air Pollutants results in increased abundance of Ozone] which affects the expression of IQSEC1 mRNA (PMID 35430440)
- [Volatile Organic Compounds co-treated with Ozone] results in increased expression of IQSEC1 mRNA (PMID 32699268)
- [Air Pollutants results in increased abundance of Ozone] which affects the expression of IRAK1 mRNA (PMID 35430440)
- Aripiprazole promotes the reaction [Ozone results in increased expression of IRAK2 mRNA] (PMID 31476115)
- [Acrolein co-treated with methacrylaldehyde co-treated with alpha-pinene co-treated with Ozone] results in increased expression of IRAK4 mRNA (PMID 32699268)
- [Air Pollutants results in increased abundance of [Acrolein co-treated with methacrylaldehyde co-treated with alpha-pinene co-treated with Ozone]] which results in increased expression of IRAK4 mRNA (PMID 32699268)
- [Volatile Organic Compounds co-treated with Ozone] results in increased expression of IRAK4 mRNA (PMID 32699268)
- [Acrolein co-treated with methacrylaldehyde co-treated with alpha-pinene co-treated with Ozone] results in increased oxidation of IREB2 mRNA (PMID 32699268)
- [Air Pollutants results in increased abundance of [Acrolein co-treated with methacrylaldehyde co-treated with alpha-pinene co-treated with Ozone]] which results in increased oxidation of IREB2 mRNA (PMID 32699268)
- [Volatile Organic Compounds co-treated with Ozone] results in increased oxidation of IREB2 mRNA (PMID 32699268)
- [Air Pollutants results in increased abundance of Ozone] which affects the expression of IRF2 mRNA (PMID 35430440)
- [Air Pollutants results in increased abundance of Ozone] which affects the expression of IRF2BPL mRNA (PMID 35430440)
- [Acrolein co-treated with methacrylaldehyde co-treated with alpha-pinene co-treated with Ozone] results in increased expression of IRF3 mRNA (PMID 32699268)
- [Air Pollutants results in increased abundance of [Acrolein co-treated with methacrylaldehyde co-treated with alpha-pinene co-treated with Ozone]] which results in increased expression of IRF3 mRNA (PMID 32699268)
- [Volatile Organic Compounds co-treated with Ozone] results in increased expression of IRF3 mRNA (PMID 32699268)
- [Aripiprazole co-treated with Ozone] results in decreased expression of IRF8 mRNA (PMID 31476115)
- [Acrolein co-treated with methacrylaldehyde co-treated with alpha-pinene co-treated with Ozone] results in decreased expression of IRGQ mRNA (PMID 32699268)
- [Air Pollutants results in increased abundance of [Acrolein co-treated with methacrylaldehyde co-treated with alpha-pinene co-treated with Ozone]] which results in decreased expression of IRGQ mRNA (PMID 32699268)
- [Air Pollutants results in increased abundance of Ozone] which affects the expression of IRGQ mRNA (PMID 35430440)
- [Volatile Organic Compounds co-treated with Ozone] results in decreased expression of IRGQ mRNA (PMID 32699268)
- [Air Pollutants results in increased abundance of Ozone] which affects the expression of IRS2 mRNA (PMID 35430440)
- [Acrolein co-treated with methacrylaldehyde co-treated with alpha-pinene co-treated with Ozone] results in increased oxidation of IRX4 mRNA (PMID 32699268)
- [Acrolein co-treated with methacrylaldehyde co-treated with Ozone] results in increased oxidation of IRX4 mRNA (PMID 32845096)
- [Air Pollutants results in increased abundance of [Acrolein co-treated with methacrylaldehyde co-treated with alpha-pinene co-treated with Ozone]] which results in increased oxidation of IRX4 mRNA (PMID 32699268)
- [Volatile Organic Compounds co-treated with Ozone] results in increased oxidation of IRX4 mRNA (PMID 32699268)
- [Aripiprazole co-treated with Ozone] results in increased expression of ISG20 mRNA (PMID 31476115)
- [Acrolein co-treated with methacrylaldehyde co-treated with alpha-pinene co-treated with Ozone] results in increased expression of and results in increased oxidation of IST1 mRNA (PMID 32699268)
- [Acrolein co-treated with methacrylaldehyde co-treated with Ozone] results in increased oxidation of IST1 mRNA (PMID 32845096)
- [Air Pollutants results in increased abundance of [Acrolein co-treated with methacrylaldehyde co-treated with alpha-pinene co-treated with Ozone]] which results in increased expression of and results in increased oxidation of IST1 mRNA (PMID 32699268)
- [Volatile Organic Compounds co-treated with Ozone] results in increased expression of and results in increased oxidation of IST1 mRNA (PMID 32699268)
